LIM homeobox protein 1
KEGG ortholog K09372
Symbol: LHX1

[Functional classification]
KEGG Orthology (KO) > Brite Hierarchies > Protein families: genetic information processing > Transcription factors
Transcription factors > Eukaryotic type > Helix-turn-helix > Homeo domain LIM

[Genes in model organisms]
Homo sapiens (human): LHX1
Mus musculus (house mouse): Lhx1
Drosophila melanogaster (fruit fly): Lim1
Caenorhabditis elegans (nematode): mec-3, lin-11
Rattus norvegicus (rat): Lhx1
Danio rerio (zebrafish): lhx1b, lhx1a

[References]
Inoue J et al. The expression of LIM-homeobox genes, Lhx1 and Lhx5, in the forebrain is essential for neural retina differentiation. Dev Growth Differ 55:668-75 (2013) doi:10.1111/dgd.12074
